EC 1.1.1.411: L-threonate 2-dehydrogenase

Class: Oxidoreductases (EC 1.-.-.-) > Acting on the CH-OH group of donors (EC 1.1.-.-) > With NAD(+) or NADP(+) as acceptor (EC 1.1.1.-)
Reaction catalysed:
- L-threonate + NAD(+) = 2-dehydro-L-erythronate + NADH + H(+)
Rhea reactions: L-threonate + NAD(+) = 2-dehydro-L-erythronate + NADH + H(+) (RHEA:52548)
Comments:
- The enzyme, characterized from bacteria, is involved in L-threonate catabolism.

Swiss-Prot proteins (5 in 5 organisms):
- Cupriavidus necator (strain ATCC 17699 / DSM 428 / KCTC 22496 / NCIMB 10442 / H16 / Stanier 337) (Ralstonia eutropha): ltnD (Q0KBC7)
- Escherichia coli (strain K12): ltnD (Q46888)
- Escherichia coli O6:H1 (strain CFT073 / ATCC 700928 / UPEC): ltnD (A0A0H2VA68)
- Haemophilus influenzae (strain ATCC 51907 / DSM 11121 / KW20 / Rd): ltnD (P44979)
- Pectobacterium atrosepticum (strain SCRI 1043 / ATCC BAA-672) (Erwinia carotovora subsp. atroseptica): ltnD (Q6CZ26)
